FBXO6: pathway-derived functional interactions
Reactome functional interaction network. Organism: Homo sapiens.

- FBXO6 acts on [catalysis, same complex, shared input] UBE2A.
- FBXO6 acts on and is acted on by [catalysis, same complex, shared input] CCDC22, COMMD1, CUL1, DCUN1D3, RBX1, RPS27A, SKP1, UBA52, UBB, UBC.
- FBXO6 acts on and is acted on by [catalysis, shared input] BTRC, CCNF, DTX3L, FBXL12, FBXL13, FBXL14, FBXL15, FBXL16, FBXL18, FBXL19, FBXL20, FBXL21P, FBXL22, FBXL3, FBXL4, FBXL5, FBXL7, FBXL8, FBXO10, FBXO11, FBXO15, FBXO17, FBXO2, FBXO21, FBXO22, FBXO27, FBXO30, FBXO31, FBXO32, FBXO4, FBXO40, FBXO41, FBXO44, FBXO7, FBXO9, FBXW10, FBXW11, FBXW12, FBXW2, FBXW4, FBXW5, FBXW7, FBXW8, FBXW9, HECTD2, HERC5, HERC6, HUWE1, LMO7, LONRF1, MIB2, MYLIP, NEDD4L, RBBP6, RBCK1, RLIM, RNF114, RNF115, RNF144B, RNF19A, RNF19B, RNF213, RNF217, SIAH1, SIAH2, SKP2, SMURF2, SPSB1, TRIM21, TRIM36, TRIM69, TRIP12, UBR2, UNKL, WSB1, ZNRF1, ZNRF2.
- FBXO6 is acted on by [catalysis, inhibition, same complex, shared input] DCUN1D1, NEDD8, UBE2M.
- FBXO6 is acted on by [catalysis] COPS2, COPS3, COPS4, COPS5, COPS6, COPS7A, COPS7B, COPS8, GPS1.
- FBXO6 is functionally linked, without direction, to [same complex, shared input] CAND1.